Organism: Homo sapiens
Source: Phosphatome, fold

Members (17):
ACP5, ACP7, NT5E, PPEF1, PPEF2, PPP1CA, PPP1CB, PPP1CC, PPP2CA, PPP2CB, PPP3CA, PPP3CB, PPP3CC, PPP4C, PPP5C, PPP6C, VPS29

Category: PPPL